Redox-Sensitive Innate Immune Pathways During Macrophage Activation in Type 1 Diabetes
Redox-Sensitive Innate Immune Pathways During Macrophage Activation in Type 1 Diabetes. Ashley R. Burg, et al. Antioxid Redox Signal. 2018 Nov 10;29(14):1373-1398. PMC6166692, FIG. 2.

Redox-regulated inflammatory signaling during macrophage activation. Recognition of certain PAMPs by TLRs on either the cell surface or within the endosome will activate either MyD88-mediated (TLR2, 4, 7, 8, 9) or TRIF-mediated (TLR3) NF-κB pathway activation (A). This includes phosphorylation and subsequent proteasomal degradation of IκBα, in turn allowing for the phosphorylation and heterodimerization of NF-κB-p65 with phosphorylated NF-κB-p50 subunit. The p50/p65 heterodimer then translocates to the nucleus to initiate transcription of inflammatory genes. Also on pathogen recognition, the NOX2 complex becomes activated at the membrane, and initiates a superoxide-derived oxidative burst, producing free radicals that enhance phosphorylation of IκBα and NF-κB-p65 to enhance signaling. SUMO4 negatively regulates signaling by stabilizing IκBα activity and inhibiting NF-κB-p50 DNA binding. Inflammatory IFNγ in the local milieu initiates the STAT1 pathway to activate the inflammatory M1 macrophage response (B). After IFNγ/IFNGR interaction, phosphorylation and activation of Jak1/Jak2 then phosphorylate and activate STAT1, allowing for homodimerization and nuclear translocation to initiate an M1 transcriptional profile. Production of free radicals on activation can enhance STAT1 signaling by oxidizing and inhibiting the activity of several PTPs that can dephosphorylate and inactivate STAT1. IκBα, NF-kB inhibitor alpha; IFN, interferon; IFNGR, IFNγ receptor; JAK, janus kinase; PAMP, pathogen-associated molecular pattern; PTP, protein tyrosine phosphatase; STAT, signal transducer and activator of transcription; SUMO, small ubiquitin-like modifier; TLR, Toll-like receptor; TRIF, TIR-domain-containing adapter-inducing interferon-beta.

Text mining of the figure suggests these Homo sapiens genes: IFNG, MYD88, JAK2, STAT1, SUMO4, JAK1
